Pathway figure: Schematic representation of the signal transduction pathway of ATF3 protecting against I/R-induced inflammation, apoptosis, or myocardial injury in various organs
Paper: Activating transcription factor 3, an early cellular adaptive responder in ischemia/reperfusion-induced injury. Heng Lin, et al. Ci Ji Yi Xue Za Zhi. 2018 Apr-Jun;30(2):61-65. PMC5968744, F1
Possible Homo sapiens genes, matched automatically to the figure's text: TF, ATF3, HDAC1, NEB

Caption: Schematic representation of the signal transduction pathway of ATF3 protecting against I/R-induced inflammation, apoptosis, or myocardial injury in various organs. ATF3: activating transcription factor 3, CRE: ATF/cyclic AMP response element, CREB: ATF/cAMP response element-binding protein, CTMP: carboxyl-terminal modulator protein, ER: endoplasmic reticulum, HDAC: histone deacetylase, MCP-1: monocyte chemotactic protein-1, NF-κB: nuclear factor kappa-light-chain-enhancer of activated B-cells, TNF-α: tumor necrosis factor-α, VP16: herpes simplex viral protein vmw65
